ZNF638 (zinc finger protein 638)
Homo sapiens, CollecTRI2

Regulator class: candidate transcription cofactor
Content: signed links from curated resources and from text mining of abstracts (ExTRI2); counts in brackets are statements of an increase or a decrease

Activated targets (2):
- PPARG (peroxisome proliferator activated receptor gamma): ExTRI2; PMID 25024404
- SREBF1 (sterol regulatory element binding transcription factor 1): ExTRI2; PMID 33040080

Targets with no sign in the literature, given a positive sign by the database's default rules (2):
- FASN (fatty acid synthase): ExTRI2; PMID 33040080
- ACACA (acetyl-CoA carboxylase alpha): ExTRI2; PMID 33040080
